Enzyme: Deleted entry
EC 1.99.1.10
Class: Oxidoreductases > Other enzymes using O2 as oxidant (deleted subclass) > Hydroxylases (now covered by EC 1.14)

## Comment
- Deleted entry: steroid 19-hydroxylase

## History
- EC 1.99.1.10 created 1961, deleted 1965
